MNXR149989: 3-hydroxyechinenone,reduced ferredoxin [iron-sulfur] cluster:oxygen 3-oxidoreductase

Reaction: 2 a reduced ferredoxin [iron-sulfur] cluster + 2 H(+) + 3-Hydroxyechinenone + O2 = 2 an oxidized ferredoxin [iron-sulfur] cluster + all-trans-adonixanthin + H2O
Mass and charge balanced.
Compounds:
- a reduced ferredoxin [iron-sulfur] cluster (MNXM169; metacycM:Reduced-ferredoxins), Fe2S2*8, charge 1, SMILES [*][*][Fe+2]1([*][*])[S-2][Fe+3]([*][*])([*][*])[S-2]1
- H(+) (MNXM1; mnx:PROTON), H, charge 1, SMILES [H+]
- 3-Hydroxyechinenone (MNXM734801; chebi:80215), C40H54O2, charge 0, SMILES CC1=C(/C=C/C(C)=C/C=C/C(C)=C/C=C/C=C(C)/C=C/C=C(C)/C=C/C2=C(C)C(=O)[C@@H](O)CC2(C)C)C(C)(C)CCC1
- O2 (MNXM735438; chebi:15379), O2, charge 0, SMILES O=O
- an oxidized ferredoxin [iron-sulfur] cluster (MNXM178; metacycM:Oxidized-ferredoxins), Fe2S2*8, charge 2, SMILES [*][*][Fe+3]1([*][*])[S-2][Fe+3]([*][*])([*][*])[S-2]1
- all-trans-adonixanthin (MNXM3897; chebi:80217), C40H54O3, charge 0, SMILES CC1=C(/C=C/C(C)=C/C=C/C(C)=C/C=C/C=C(C)/C=C/C=C(C)/C=C/C2=C(C)C(=O)[C@@H](O)CC2(C)C)C(C)(C)C[C@H](O)C1
- H2O (WATER; mnx:WATER), H2O, charge 0, SMILES [H]O[H]
EC numbers: 1.14.15.24 (beta-carotene 3-hydroxylase)

The same reaction in each source database:
- KEGG R07570 (3-hydroxyechinenone,reduced ferredoxin [iron-sulfur] cluster:oxygen 3-oxidoreductase): 3-Hydroxyechinenone + 2 Reduced ferredoxin + H+ + Oxygen <=> Adonixanthin + 2 Oxidized ferredoxin + H2O
